FabR2 - Oceanospirillales/Alteromonadales
Oceanospirillales/Alteromonadales, RegPrecise 3

Biological process: Fatty acid biosynthesis
Effector: Unsaturated acyl-CoA; Unsaturated acyl-ACP
Regulator family: TetR
Regulator type: Transcription factor
Regulation mode: repressor
Genomes: Marinobacter aqueolei (1 genes); Reinekea sp. MED297 (2 genes); Hahella chejuensis KCTC 2396 (4 genes)
Most common sites: GGTATACAGGTGTCTACT, GGTATACATGTGTCTACC, AATATACACTTGTATATT, AATATACATCTGTATATT, TGTGAACAACTGTATATT, TCTATACATCTGTATTTT

Regulated gene orthologs, most conserved first:
- COG2072 (probable flavin-containing monooxygenase, COG2072): 1 of 3 genomes (Maqu_3819)
- hyIII (COG1272: Predicted membrane protein hemolysin III homolog): 1 of 3 genomes (MED297_00660)
- lcfH (putative long-chain-fatty-acid--CoA ligase): 1 of 3 genomes (MED297_11585)
- desC (Flavodoxin reductases (ferredoxin-NADPH reductases) family 1): 1 of 3 genomes (HCH_03838)
- desB (Acyl-CoA delta-9-desaturase, DesB): 1 of 3 genomes (HCH_03837)
- fabA (3-hydroxydecanoyl-[acyl-carrier-protein] dehydratase (EC 4.2.1.60)): 1 of 3 genomes (HCH_06403)
- fabB (3-oxoacyl-[acyl-carrier-protein] synthase, KASI (EC 2.3.1.41)): 1 of 3 genomes (HCH_06402)
